# VPS13D
Organism: Homo sapiens
Identifier: Q5THJ4
Protein name: Intermembrane lipid transfer protein VPS13D

Regulation collected from pathway and interaction resources:
1. CEBPA (CCAAT/enhancer-binding protein alpha) regulates transcription of VPS13D [PAZAR, ReMap, DoRothEA confidence B; PMID 20219941]
2. CTCF (Transcriptional repressor CTCF) regulates transcription of VPS13D [ENCODE-distal, ENCODE-proximal, PAZAR, ReMap, DoRothEA confidence B; PMID 21795385]
3. FOXP3 (Forkhead box protein P3) regulates transcription of VPS13D [HTRIdb; PMID 20554955]
4. GATA2 (Endothelial transcription factor GATA-2) regulates transcription of VPS13D [PAZAR, ReMap, DoRothEA confidence B; PMID 21808000]
5. MITF (Microphthalmia-associated transcription factor) regulates transcription of VPS13D [PAZAR, ReMap, DoRothEA confidence B; PMID 21258399]
6. SMARCA4 (SWI/SNF-related matrix-associated actin-dependent regulator of chromatin subfamily A member 4) regulates transcription of VPS13D [PAZAR; PMID 19505939]
7. TAL1 (T-cell acute lymphocytic leukemia protein 1) regulates transcription of VPS13D [PAZAR, ReMap, DoRothEA confidence B; PMID 21795385]
8. TRIM28 (Transcription intermediary factor 1-beta) regulates transcription of VPS13D [PAZAR; PMID 17542650]
9. Small molecules without a cited paper, each acts on VPS13D: 60953 [CancerDrugsDB]

Intercellular roles and location: intracellular, transmembrane